RPS13: innate immunity interactions
Curated in InnateDB. Organism: Homo sapiens.

RNF2 interacts with RPS13 (physical association). anti bait coimmunoprecipitation, epithelial cell, prostate gland, PMID 24457600; affinity chromatography technology, PMID 24457600